Seh1l (MGI:MGI:1919374)
GO-CAM causal activity model. Organism: Mus musculus.

Annotated activities:
- Seh1l acts causally upstream of or within defense response to Gram-positive bacterium [PMID 20824097]
- Seh1l acts causally upstream of or within cytokine production involved in inflammatory response [PMID 20824097]